# GALR1 (made or released through GALR1+GPR151)
Organism: Homo sapiens

Ligands in cell-cell communication lists:
1. GAL (Galanin peptides): listed by CellPhoneDB v5; Signaling by Galanin; ligand-receptor
2. GALP (Galanin-like peptide): listed by CellPhoneDB v5; Signaling by Galanin; ligand-receptor